Class: enzyme

Ligands:
1. MK-8719 (inhibitor, inhibition; pKi 8.1; human; PMID 31487175)
2. MK-8719 (inhibitor, inhibition; pEC50 7.3; rat; PMID 31487175)
3. ceperognastat (inhibitor, inhibition; pIC50 8.6; human)
4. thiamet-G (inhibitor, inhibition; pKi 7.7; human; PMID 18587388)

Target: O-GlcNAcase
Family: Hydrolases & Lipases
Genes: human OGA; mouse Oga; rat Oga